MNXR194542: reaction in the MetaNetX namespace

Reaction: 2 Fe(II)-[cytochrome b5] + O2 + (9Z,12Z)-octadecadienoyl-CoA = 2 Fe(III)-[cytochrome b5] + (9Z,12Z,15Z)-octadecatrienoyl-CoA + 2 H2O
Not balanced or not checked.
Compounds:
- Fe(II)-[cytochrome b5] (MNXM1090125; rheaG:10438)
- O2 (MNXM735438; chebi:15379), O2, charge 0, SMILES O=O
- (9Z,12Z)-octadecadienoyl-CoA (MNXM735506; chebi:57383), C39H62N7O17P3S, charge -4, SMILES CCCCC/C=C\C/C=C\CCCCCCCC(=O)SCCNC(=O)CCNC(=O)[C@H](O)C(C)(C)COP(=O)([O-])OP(=O)([O-])OC[C@H]1O[C@@H](N2C=NC3=C2N=CN=C3N)[C@H](O)[C@@H]1OP(=O)([O-])[O-]
- Fe(III)-[cytochrome b5] (MNXM1090126; rheaG:10439)
- (9Z,12Z,15Z)-octadecatrienoyl-CoA (MNXM1104785; chebi:74034), C39H60N7O17P3S, charge -4, SMILES CC/C=C\C/C=C\C/C=C\CCCCCCCC(=O)SCCNC(=O)CCNC(=O)[C@H](O)C(C)(C)COP(=O)([O-])OP(=O)([O-])OC[C@H]1O[C@@H](N2C=NC3=C2N=CN=C3N)[C@H](O)[C@@H]1OP(=O)([O-])[O-]
- H2O (WATER; mnx:WATER), H2O, charge 0, SMILES [H]O[H]

The same reaction in each source database:
- Rhea 66040: (9Z,12Z)-octadecadienoyl-CoA + 2 Fe(II)-[cytochrome b5] + O2 + 2 H(+) = (9Z,12Z,15Z)-octadecatrienoyl-CoA + 2 Fe(III)-[cytochrome b5] + 2 H2O
